MNXR115431: methionyl aminopeptidase

Reaction: N-terminal L-alpha-amino-acid residue (MNXM729029) + L-methionine (MNXM738804) = a peptide with an N-terminal L-methionine (MNXM732055) + H2O (WATER)
Mass and charge balanced.
Compounds:
- N-terminal L-alpha-amino-acid residue (MNXM729029; chebi:78597), C2H4NO*2, charge 1, SMILES [*]C(=O)[C@H]([*])[NH3+]
- L-methionine (MNXM738804; chebi:57844), C5H11NO2S, charge 0, SMILES CSCC[C@H]([NH3+])C(=O)[O-]
- a peptide with an N-terminal L-methionine (MNXM732055; metacycM:Protein-With-N-Terminal-Met), C7H13N2O2S*2, charge 1, SMILES [*]C(=O)[C@H]([*])NC(=O)[C@@H]([NH3+])CCSC
- H2O (WATER; mnx:WATER), H2O, charge 0, SMILES [H]O[H]
EC numbers: 3.4.11.18 (methionyl aminopeptidase)

The same reaction in each source database:
- MetaCyc 3.4.11.18-RXN: a peptide with an N-terminal L-methionine + H2O => L-methionine + a peptide
